MNXR173695: acyl-CoA:malonyl-CoA C-acyltransferase (decarboxylating)

Reaction: 3-Oxoacyl-CoA (MNXM1105946) + CO2 (MNXM13) + CoA (MNXM727276) = malonyl-CoA (MNXM1106093) + Acyl-CoA (MNXM729261)
Not balanced or not checked.
Compounds:
- 3-Oxoacyl-CoA (MNXM1105946; seedM:cpd11637), C24H33N7O18P3S*, charge -4, SMILES [*]C(=O)CC(=O)SCCNC(=O)CCNC(=O)[C@H](O)C(C)(C)COP(=O)([O-])OP(=O)([O-])OC[C@H]1O[C@@H](N2C=NC3=C(N)N=CN=C32)[C@H](O)[C@@H]1OP(=O)([O-])[O-]
- CO2 (MNXM13; chebi:16526), CO2, charge 0, SMILES O=C=O
- CoA (MNXM727276; chebi:57287), C21H32N7O16P3S, charge -4, SMILES CC(C)(COP(=O)([O-])OP(=O)([O-])OC[C@H]1O[C@@H](N2C=NC3=C2N=CN=C3N)[C@H](O)[C@@H]1OP(=O)([O-])[O-])[C@@H](O)C(=O)NCCC(=O)NCCS
- malonyl-CoA (MNXM1106093; chebi:57384), C24H33N7O19P3S, charge -5, SMILES CC(C)(COP(=O)([O-])OP(=O)([O-])OC[C@H]1O[C@@H](N2C=NC3=C2N=CN=C3N)[C@H](O)[C@@H]1OP(=O)([O-])[O-])[C@@H](O)C(=O)NCCC(=O)NCCSC(=O)CC(=O)[O-]
- Acyl-CoA (MNXM729261; seedM:cpd11611), C22H31N7O17P3S*, charge -4, SMILES [*]C(=O)SCCNC(=O)CCNC(=O)[C@H](O)C(C)(C)COP(=O)([O-])OP(=O)([O-])OC[C@H]1O[C@@H](N2C=NC3=C(N)N=CN=C32)[C@H](O)[C@@H]1OP(=O)([O-])[O-]
EC numbers: 2.3.1.-

The same reaction in each source database:
- ModelSEED rxn16256 (acyl-CoA:malonyl-CoA C-acyltransferase (decarboxylating); R09419): H+ + Malonyl-CoA + Acyl-CoA = CoA + CO2 + 3-Oxoacyl-CoA
